MRPL34: pathway-derived functional interactions
Reactome functional interaction network. Organism: Homo sapiens.

MRPL34 is acted on by [catalysis, same complex, shared input] AURKAIP1, CHCHD1, DAP3, ERAL1, KGD4, MRPS10, MRPS11, MRPS12, MRPS14, MRPS15, MRPS16, MRPS17, MRPS18A, MRPS18B, MRPS18C, MRPS2, MRPS21, MRPS22, MRPS23, MRPS24, MRPS25, MRPS26, MRPS27, MRPS28, MRPS30, MRPS31, MRPS33, MRPS34, MRPS35, MRPS5, MRPS6, MRPS7, MRPS9, PTCD3.
MRPL34 is acted on by [catalysis, shared input] MTIF2, MTIF3.
MRPL34 is functionally linked, without direction, to [same complex, shared input] GFM1, GFM2, MRPL58, MRRF, MTRF1L, TUFM.
MRPL34 is functionally linked, without direction, to [same complex] GADD45GIP1, MRPL1, MRPL10, MRPL11, MRPL12, MRPL13, MRPL14, MRPL15, MRPL16, MRPL17, MRPL18, MRPL19, MRPL2, MRPL20, MRPL21, MRPL22, MRPL23, MRPL24, MRPL27, MRPL28, MRPL3, MRPL30, MRPL32, MRPL33, MRPL35, MRPL36, MRPL37, MRPL38, MRPL39, MRPL4, MRPL40, MRPL41, MRPL42, MRPL43, MRPL44, MRPL45, MRPL46, MRPL47, MRPL48, MRPL49, MRPL50, MRPL51, MRPL52, MRPL53, MRPL54, MRPL55, MRPL57, MRPL9, OXA1L.